Organism: Escherichia coli K-12 MG1655
Location: Periplasm
General function: Involved in amino acid transport
Specific function: This protein is a component of the leucine-specific transport system, which is one of the two periplasmic binding protein-dependent transport systems of the high-affinity transport of the branched-chain amino acids in E.coli

## Metabolites
Adenosine triphosphate; ADP; Hydrogen ion; L-Leucine; Phosphate; Water

## Gene Ontology
Component: cell part; outer membrane-bounded periplasmic space; periplasmic space
Process: amine transport; amino acid transport; establishment of localization; transport

## References
PMID 2195019, PMID 4077929, PMID 9278503, PMID 16738553, PMID 3891753, PMID 9298646, PMID 6990419, PMID 2649683, PMID 8041620

Protein: Leucine-specific-binding protein (livK, b3458, UniProt P04816); also called L-BP, LS-BP